MC4R: pathway-derived functional interactions
Reactome functional interaction network. Organism: Homo sapiens.

- MC4R acts on [activation] CREB1.
- MC4R is acted on by [catalysis, same complex, shared input] GNAS, GNB1, GNG2.
- MC4R is acted on by [catalysis, shared input] ADORA2B.
- MC4R is functionally linked, without direction, to [same complex, shared input] AGRP, POMC, SDC3.